Organism: Mus musculus

Receptors in cell-cell communication lists:
- Lrp1 (Prolow-density lipoprotein receptor-related protein 1): listed by Baccin 2020, Cain 2020, ConnectomeDB2025, LIANA mouse consensus, NicheNet v1, Skelly 2018; inferred from the human pair; secreted ligand; curators' verdict: not expressed; PMID 8626456, 14596620
- Sdc2 (Syndecan-2): listed by Baccin 2020, Cain 2020, NicheNet v1, OmniPath ligrecextra, Skelly 2018; predicted; secreted ligand; curators' verdict: not expressed; PMID 1315572
- Gpc1 (Glypican-1): listed by Cain 2020, LIANA mouse consensus, OmniPath ligrecextra, Skelly 2018; PMID 32196115
- A0A0R4J0I9: listed by OmniPath ligrecextra; stimulation; PMID 8626456, 14596620
- Nrp1 (Neuropilin-1): listed by ConnectomeDB2025; inferred from the human pair; PMID 15695515

Ligand: Serpinc1
Protein name: Antithrombin-III